Targeted Nanoboron Delivery Platform for Boron Neutron Capture Therapy in Refractory Solid Tumors
Targeted Nanoboron Delivery Platform for Boron Neutron Capture Therapy in Refractory Solid Tumors. Zhenchao Ma, et al. Int J Nanomedicine. 2026;21(NA). PMC13012635, F6

Key Bottlenecks and Optimization Pathways of Boron Neutron Capture Therapy (BNCT) Delivery Systems: As the core connecting hub between boron drugs, neutron beams, and tumor targets, this delivery system directly determines the efficacy and safety of treatment. The figure presents three major bottlenecks and their corresponding optimization strategies: Part (A) addresses the issue of low boron loading, which can be resolved using high-capacity nanostructures, such as self-assembled A6K peptide nanotubes (A6K and BSH mixed at a 1:10 molar ratio to form spherical nanocomplexes with an average particle size of 39.3±17.4 nm and a zeta potential of −38.2±1.9 mV) and folic acid-conjugated liposomes (composed of PMAO- and PEG-modified lipid bilayers with an aqueous core encapsulating 3PCB and Cy5); these liposomes exhibit a significantly improved tumor-to-normal tissue (T/N) boron concentration ratio compared to conventional formulations. Part (B) addresses the problem of uncontrolled release kinetics, which can be optimized via stimuli-responsive systems, such as PEO/PLA block copolymer nanofibers constructed by electrospinning with a PEO/PLA ratio of 3:2; the porous fiber network formed enables biphasic release (44.4% of 10BA released within 12 hours and 53.5% in the subsequent 24 hours), thereby inducing DNA double-strand breaks (DSBs) and mitochondrial membrane potential collapse in tumor cells. Part (C) addresses the challenge of tumor delivery barriers, which can be overcome by circumventing physiological barriers (including the blood-brain barrier (BBB), dense tumor stroma (DTS), and high interstitial fluid pressure (HIFP)), low tumor cell membrane permeability, overexpression of drug efflux pumps, and failure of endosomal escape; an example is the delivery of BPA via cerebrospinal fluid (CSF) circulation (subdural injection) to bypass the BBB, thereby enhancing BPA penetration into tumors, resulting in a rapid increase in tumor boron concentration within the first 12 hours followed by sustained release
